Pathway: selenocysteinyl-tRNA(Sec) biosynthesis
Organism: Shouchella clausii (strain KSM-K16) (Alkalihalobacillus clausii)

Class: Aminoacyl-tRNA biosynthesis

Sub-pathway: L-seryl-tRNA(Sec) from L-serine and tRNA(Sec)
Step 1 of 1: Serine--tRNA ligase, gene serS (ABC0013), UniProt Q5WM19, EC 6.1.1.11
  tRNA(Ser) + L-serine + ATP = L-seryl-tRNA(Ser) + AMP + diphosphate + H(+) [RHEA:12292]
  tRNA(Sec) + L-serine + ATP = L-seryl-tRNA(Sec) + AMP + diphosphate + H(+) [RHEA:42580]
  Location: Cytoplasm
  Evidence for the pathway: by sequence model
